Reaction catalysed:
- (2E,6E,10E)-geranylgeranyl diphosphate = (-)-spiroviolene + diphosphate
Rhea reactions: (2E,6E,10E)-geranylgeranyl diphosphate = (-)-spiroviolene + diphosphate (RHEA:53620)
Cofactors recorded on its proteins: Mg(2+) (1)

Swiss-Prot proteins (1 in 1 organisms):
- Streptomyces violens (Chainia violens): P0DPK6

This is EC 4.2.3.158, (-)-spiroviolene synthase.
Class: Lyases (EC 4.-.-.-) > Carbon-oxygen lyases (EC 4.2.-.-) > Acting on phosphates (EC 4.2.3.-)
Comments:
- The enzyme, which forms the diterpene (-)-spiroviolene, has been characterized from the bacterium Streptomyces violens.
